# 4-Dimethylaminophenol hydrochloride
KEGG drug D07852

Properties
* Formula: C8H11NO. HCl
* Exact mass: 173.0607
* Mol weight: 173.64

Efficacy
* Antidote

Classification
* Anatomical Therapeutic Chemical (ATC) classification > V VARIOUS > V03 ALL OTHER THERAPEUTIC PRODUCTS > V03A ALL OTHER THERAPEUTIC PRODUCTS > V03AB Antidotes > V03AB27 4-dimethylaminophenol

Comment
* Antidote in methemoglobinemia
* ATC code: V03AB27

Cross-references
* CAS: 5882-48-4
* PubChem: 96024548
* LigandBox: D07852
* NIKKAJI: J220.049J
